Pyruvic Acid
Bos taurus, Comparative Toxicogenomics Database, MeSH D019289

Effects on cell and tissue processes:
- [malic acid co-treated with Pyruvic Acid] results in increased hydrogen peroxide biosynthetic process, in Retina, Rod Cell Outer Segment (PMID 25917043)
